Caption: Steroidogenesis pathway. 3β-HSD: 3β-hydroxysteroid dehydrogenase; 17β-HSD-3: 17β-hydroxysteroid dehydrogenase-3; Cyt P450: cytochrome P450; CYP17A1: 17α-hydroxylase; DHEA: dehydroepiandrosterone.
Paper: The Mechanisms and Management of Age-Related Oxidative Stress in Male Hypogonadism Associated with Non-communicable Chronic Disease. Kristian Leisegang, et al. Antioxidants (Basel). 2021 Nov;10(11):1834. PMC8615233, F1
Pathway figure: Mechanisms and Management of Age-Related Oxidative Stress in Male Hypogonadism Associated with Non-communicable Chronic Disease
